Pathway figure: Cornuside I promoted osteogenic differentiation of bone mesenchymal stem cells through PI3K/Akt signaling pathway
Paper: Cornuside I promoted osteogenic differentiation of bone mesenchymal stem cells through PI3K/Akt signaling pathway. Feng Gao, et al. J Orthop Surg Res. 2021;16:397. PMC8218506, F4
Automatic matches of the figure's words to Homo sapiens gene names (unchecked): RACGAP1, HJURP, CCNB2, KIF2C, BIRC5, FOXM1, NDC80, CDC20, BUB1B, CDK1, BUB1, CENPF, CCNB1, CDCA8, CENPU, CENPN, CDCA5, CENPK, ADRA2C, SPDL1, CENPL, SKA1, ACKR3, CENPM, ZWILCH, ZWINT, NUF2, CXCL3, CXCL2, CXCL6, CCL5, S1PR1, CENPA, C3, MELK, GPR37, GABBR2, KNTC1, SPC25, PSAP, KIF18A, KIF4A, CENPE, CXCL8, ASPM, TTK, NUSAP1, KIF11, AURKA, ANAPC15, PBK, KIF20A, TOP2A, SPAG5, TPX2, DLGAP5, CCNA2, NCAPG, KIF23, CEP55, UBE2S, PRC1, NEK2, KIF15, WSB1, RNF130, MYLIP, RRM2, CCNF, HERC5, RNF182, SMURF2, KLHL13

Caption: Protein-protein interaction of the differentially expressed genes. A Protein-protein interaction of the differentially expressed genes. B Module 1, MCODE score=9.238; module 2, MCODE score=8.526; and module 3, MCODE score=7.524
